Transcriptional feedback in the insulin signalling pathway modulates ageing in both Caenorhabditis elegans and Drosophila melanogaster
Transcriptional feedback in the insulin signalling pathway modulates ageing in both Caenorhabditis elegans and Drosophila melanogaster  †Electronic supplementary information (ESI) available. See DOI: 10.1039/c3mb25485bClick here for additional data file.  . Dobril K. Ivanov, et al. Mol Biosyst. 2013 Jul 4;9(7):1756-1764. PMC3693544, F3

. Perturbed components in the worm and fly experiments.

Possible Drosophila melanogaster genes, matched automatically to the figure's text: dre, rn, whe, ter, Sesn, Thor
